C1c-C1c:*-*:C1b+C6a+N1a-C1b+C6a+N1a
KEGG reaction class RC00302 (atom-type changes at the reaction centre, the different atoms and the matched atoms)

## Substrate-product pairs
L-Glutamate / D-Glutamate
L-Lysine / D-Lysine
L-Aspartate / D-Aspartate
L-Arginine / D-Arginine
L-Glutamine / D-Glutamine
L-Serine / D-Serine
L-Methionine / D-Methionine
L-Ornithine / D-Ornithine
L-Phenylalanine / D-Phenylalanine
L-Cysteine / D-Cysteine
L-Histidine / D-Histidine
LL-2,6-Diaminoheptanedioate / meso-2,6-Diaminoheptanedioate
Isonocardicin A / Nocardicin A
Isopenicillin N / Penicillin N
Nocardicin C / Isonocardicin C
O-Ureido-L-serine / O-Ureido-D-serine

## Reactions
L-Glutamate <=> D-Glutamate (R00260)
L-Lysine <=> D-Lysine (R00460)
L-Aspartate <=> D-Aspartate (R00491)
L-Arginine <=> D-Arginine (R00567)
L-Glutamine <=> D-Glutamine (R00579)
L-Serine <=> D-Serine (R00589)
L-Methionine <=> D-Methionine (R00655)
L-Ornithine <=> D-Ornithine (R00672)
ATP + L-Phenylalanine + H2O <=> AMP + Diphosphate + D-Phenylalanine (R00686)
L-Cysteine <=> D-Cysteine (R00903)
LL-2,6-Diaminoheptanedioate <=> meso-2,6-Diaminoheptanedioate (R02735)
Isonocardicin A <=> Nocardicin A (R03073)
Isopenicillin N <=> Penicillin N (R04147)
O-Ureido-L-serine <=> O-Ureido-D-serine (R10488)
Isonocardicin C <=> Nocardicin C (R10883)
L-Histidine <=> D-Histidine (R12313)

## Pathways
Alanine, aspartate and glutamate metabolism (rn00250)
Glycine, serine and threonine metabolism (rn00260)
Monobactam biosynthesis (rn00261)
Cysteine and methionine metabolism (rn00270)
Lysine biosynthesis (rn00300)
Lysine degradation (rn00310)
Penicillin and cephalosporin biosynthesis (rn00311)
Phenylalanine metabolism (rn00360)
D-Amino acid metabolism (rn00470)
Biosynthesis of various siderophores (rn00975)
Biosynthesis of various antibiotics (rn00998)
Metabolic pathways (rn01100)
Biosynthesis of secondary metabolites (rn01110)
Microbial metabolism in diverse environments (rn01120)
Biosynthesis of amino acids (rn01230)

## Orthologs
glutamate racemase [EC:5.1.1.3] (K01776)
diaminopimelate epimerase [EC:5.1.1.7] (K01778)
aspartate racemase [EC:5.1.1.13] (K01779)
histidine racemase [EC:5.1.1.24] (K01780)
isopenicillin-N epimerase [EC:5.1.1.17] (K04127)
serine racemase [EC:5.1.1.18] (K12235)
nocardicin-A epimerase [EC:5.1.1.14] (K19105)
O-ureido-serine racemase [EC:5.1.1.19] (K19724)
ornithine racemase [EC:5.1.1.12] (K21898)
amino-acid racemase [EC:5.1.1.10] (K25316)
amino-acid racemase [EC:5.1.1.10] (K25317)
